Organism: Homo sapiens
Source: OmniPath, functional category of intercellular communication
Parent category: cell surface enzyme

Members (4):
- CEMIP2, HYAL2, HYAL4, SPAM1

Category: hyaluronidase